TCF7L1-IT1 (Homo sapiens): relations recorded in Comparative Toxicogenomics Database

TCF7L1-IT1 is affected by propofol [PMID 35238236].